Relations of Homo sapiens PRR19 in Comparative Toxicogenomics Database, through Pathway Commons

PRR19 is affected by amiodarone [PMID 19774075]; aristolochic acid A [PMID 33212167]; benzo[a]pyrene [PMID 27901495, 32234424]; cisplatin [PMID 27392435]; entinostat [PMID 27188386]; rotenone [PMID 29955902]; sunitinib [PMID 31533062]; valproic acid [PMID 29154799].